Organism: Homo sapiens
Category: Metabolite Pathway / Drug Action

Summary
Clemastine is a first-generation ethanolamine H1-antihistamine. H1-antihistamines interfere with the agonist action of histamine at the H1 receptor and are administered to attenuate inflammatory process in order to treat conditions such as allergic rhinitis, allergic conjunctivitis, and urticaria. H1-antihistamines act on H1 receptors in T-cells to inhibit the immune response, in blood vessels to constrict dilated blood vessels, and in smooth muscles of lungs and intestines to relax those muscles. Allergies causes blood vessel dilation which causes swelling (edema) and fluid leakage. Clemastine also inhibits the H1 histamine receptor on bronchiole smooth muscle myocytes. This normally activates the Gq signalling cascade which activates phospholipase C which catalyzes the production of Inositol 1,4,5-trisphosphate (IP3) and Diacylglycerol (DAG). Because of the inhibition, IP3 doesn't activate the release of calcium from the sarcoplasmic reticulum, and DAG doesn't activate the release of calcium into the cytosol of the endothelial cell. This causes a low concentration of calcium in the cytosol, and it, therefore, cannot bind to calmodulin.Calcium bound calmodulin is required for the activation of myosin light chain kinase. This prevents the phosphorylation of myosin light chain 3, causing an accumulation of myosin light chain 3. This causes muscle relaxation, opening up the bronchioles in the lungs, making breathing easier.

Proteins
Protein kinase C alpha type (PRKCA, P17252); Myosin light chain kinase, smooth muscle (MYLK, Q15746); Histamine H1 receptor (HRH1, P35367); Voltage-dependent P/Q-type calcium channel subunit alpha-1A (CACNA1A, O00555); Voltage-dependent L-type calcium channel subunit beta-1 (CACNB1, Q02641); Voltage-dependent calcium channel subunit alpha-2/delta-2 (CACNA2D2, Q9NY47); Inositol 1,4,5-trisphosphate receptor type 1 (ITPR1, Q14643); Myosin light chain 3 (MYL3, P08590); Calmodulin-1 (CALM1, P0DP23); Phospholipase; Calmodulin; Kinase

Genes in the diagram
GNAQ, PLCB1, PPP1CB

Compounds and other labels in the diagram
Calcium; Clemastine; diacylglycerol; Histamine; Inhibition; Inositol 1,4,5-trisphosphate; Magnesium; Manganese; Phosphatidylinositol 4,5-bisphosphate; Protein

References
PMID 22035879, PMID 7913608, PMID 2174351, PMID 26499181, PMID 2890562, PMID 6701456, PMID 6387510, PMID 1678430, PMID 4074605, PMID 6449094, PMID 6385987, PMID 7925473, PMID 12508121, PMID 3417683, PMID 3357795, PMID 2789520, PMID 11118617

Pathway: Clemastine H1-Antihistamine Smooth Muscle Relaxation Action Pathway (SMP0126422, PW128020)